nitrofen (part 1 of 2)
Rattus norvegicus, Comparative Toxicogenomics Database, MeSH C007350

Nitrofen results in increased expression of mRNA:
- A1cf, A2m, Aadat, Abcb11, Abcc2, Abcg2, Acaa2, Acadl, Ackr2, Acot12, Acox2, Acp5, Acsl1, Acsm1, Acsm3, Actc1, Actn2, Adap2, Add2, Adh1c, Adipoq, Adtrp, Afmid, Afp, Ager, Agr2, Agtr1a, Agxt2, Ahcy, Ahsg, Ahsp, Aif1, Ajap1, Ak4, Akr1b15, Akr1c14, Akr1c8, Akr1d1, Alad, Alas2, Alb, Aldh4a1, Aldh8a1, Aldob, Ambp, Amdhd1, Angptl3, Angptl8, Ankrd1, Aplnr, Apoa1, Apoa2, Apob, Apobec2, Apoc1, Apoc2, Apoc3, Apoc4, Apoe, Apof, Apoh, Apom, Apon, Aqp3, Aqp4, Aqp8, Aqp9, Arg1, Arhgap18, Art3, Asgr1, Asgr2, Asns, Ass1, Atf3, Atp2a2, Atp5mc1, Atp6ap1l, Atp7b, Azgp1, B3galt1, Bbox1, Bdh1, Bex1, Bex4, Bhmt, Bmp10, Bnip3, Bst2, C1qb, C3, C4bpa, C4bpb, C5l1, C6, C8a, C8b, C8g, Ca12, Ca14, Ca3, Cabcoco1, Camp, Cap2, Ca1, Slc40a1, Ca2, Cbr4, Ccl6, Ccl9, Cd52, Cd68, Cdc25b, Cdh1, Cdk2ap2, Ceacam1, Ces1d, Cfh, Cfhr1, Cfi, Chchd10, Chi3l1, Chrm2, Cideb, Cish, Cited1, Cited4, Cldn1, Cldn15, Cldn18, Cldn3, Clec3a, Clec4f, Clic3, Cmbl, Colec10, Cox6a2, Cox8b, Cp, Mug6, Cpb2, Cpm, Cpn1, Cpn2, Cpox, Cps1, Cpt1b, Creb3l3, Creg1, Crp, Csrp3 (PMID 33484710)
- Cth, Ctsh, Cxadr, Cxcl13, Cxcl17, Cyp27a1, Cyp2c22, Cyp2c23, Cyp2d1, Cyp2d2, Cyp2d5, Cyp2e1, Cyp4a2, Cyp4f1, Cyp4f39, Cyp7a1, Cyp8b1, Cysltr1, Dapk2, Ddit4, Decr1, Defa3, Defa5, Defb13, Defb4, Defb5, Degs1l2, Depp1, Dgat2, Dhcr24, Dio1, Dmtn, Dnase1l3, Dok5, Dpep1, Dpf3, Dpp4, Dpys, Dram1, Dsg2, Dsp, Dyrk3, Ebp, Eef1a2, Efna1, Egfl6, Ehhadh, Elane, Elovl2, Emb, Emcn, Enpp2, Epb42, Epha4, Ephx1, Erg28, Ermap, Evx1, F10, F11, F12, F13b, F2, F5, F9, Fabp1, Fabp3, Fabp4, Fabp5, Fabp7, Fah, Fam162a, Fancd2os, Fbp1, Fcgr2a, Fdps, Fech, Fetub, Fga, Fgb, Fgf12, Fgg, Fgl1, Fitm1, Fmo3, Fmo5, Fn3k, Fos, Fras1, G0s2, G6pc1, Gadd45a, Gata1, Gata4, Gbp2, Gc, Gchfr, Gda, Gjb1, Glod5, Glrx5, Gltpd2, Glud1, Glul, Glyatl1, Glyatl2, Gnmt, Got1, Got2, Gpd1, Ackr5, Gprc5c, Gpx1, Grhpr, Gsta1, Gsta3, Gstm1, Gsta4, Gstk1, Gstz1, Gulo, Gypa, Gys2, Haao, Habp2, Hadh, Hagh, Hamp, Havcr1, Hbe1, Hbz, Hcst, Hdc, Hemgn, Herpud1, Hgd, Hgfac, Hmbs, Hmgcs2, Hmox1, Hp, Hpd, Hpx, Hrg, Hs3st3a1, Hsd11b1, Hspb3, Ifitm1, Igfbp2, Ighg1, Igsf5 (PMID 33484710)
- Il18, Il1a, Inhbe, Inhca, Insig1, Isca1, Itih1, Itih3, Itih4, Kcne1, Kcnj15, Kcnj3, Kcnk1, Kel, Klf1, Klhl41, Klkb1, Kmo, Kng1, Kng2l1, Krt18, Krt8, Lamp3, Lect2, Lgals2, Lgals5, Lgals9, Lgi3, Lipc, Lmod2, Lpin1, Lrat, Lrrc10, Lyz2, Marveld2, Masp2, Mat1a, Mbl2, Mgst1, Mgst2, Mgst3, Mif, Mnda, Msln, Msmo1, Mst1, Mt1a, Mt2-ps1, Mt2, Muc1, Muc5b, Mybpc3, Myl4, Myl7, Myo5c, Myom2, Myoz2, Napsa, Ncoa4, Ndrg1, Nebl, Nfam1, Nfe2, Nit2, Nkap, Nmnat3, Nostrin, Np4, Nppa, Nppb, Nr1h4, Nr1h5, Nr5a2, Ntmt2, Ocln, Oit3, Olah, Olr1, Or13c7b, Or4k6, Or6k14b, Or8b53, Orm1, Osgin1, Otc, Pacrg, Pah, Pank1, Pbld1, Pc, Pcbd1, Pctp, Pdpn, Pecr, Pemt, Perp, Pfkfb1, Pfkl, Pgk1, Pglyrp1, Phyh, Pip5k1b, Pklr, Pkp2, Pla2g12a, Pla2g12b, Pla2g1b, Pla2g2a, Plac8, Plbd1, Plek2, Plekha7, Plet1, Plg, Pln, Pnoc, Pon1, Pon3, Ppara, Pparg, Ppif, Prdx2, Prdx3, Prg2, Proc, Proz, Prxl2a, Psat1, Ptgr1, Pxmp2, Pygl, Pzp2, Qpct, Qprt, Rbks, Rbp2, Rbp4, Rd3l, Reep6, Rgcc, RGD1559600, RGD1562699, Rgn, Rgs1, Rgs18, Rhag, Rhd, Rida, Rnase17, Rnase1l1 (PMID 33484710)
- Rnf128, Rpl22l1, Rsad2, RT1-DMb, Rtp3, Rxfp1, S100a8, S100a9, S100g, Saa4, Sbsn, Scara5, Scgb3a1, Sectm1b, Selenbp1, Selenop, Serpina1, Serpina10, Serpina11, Serpina3c, Serpina3n, Serpina4, Serpina6, Serpinb1a, Serpinc1, Serpind1, Serpinf2, Serping1, Sfta2, Sftpb, Sftpd, Shmt1, Siglecf, Slc10a1, Slc13a3, Slc16a1, Slc16a6, Slc17a1, Slc25a13, Slc25a37, Slc25a39, Slc26a9, Slc27a2, Slc27a6, Slc2a2, Slc34a2, Slc36a2, Slc38a3, Slc39a2, Slc39a5, Slc39a8, Slc43a1, Slc43a3, Slc4a1, Slc6a13, Slc6a14, Slco1b2, Slco4c1, Slitrk6, Sln, Smagp, Smlr1, Smpdl3a, Smpx, Snhg11, Sox6, Spp2, Spr-ps1, Sprr1a, Sqle, Srl, St8sia3, Stard10, Stfa3, Sult1a1, Suox, Svip, Syne4, Tbx20, Tcim, Tec, Tecrl, Tent5c, Tf, Tfr2, Tfrc, Them5, Timd2, Tm4sf4, Tm6sf2, Tmcc2, Tmem100, Tmem140, Tmem171, Tmem252, Tmem255a, Tmem37, Tmem86b, Tnni1, Tnni3, Tnnt2, Trdn, Trim55, Tspo2, Tst, Tsx, Ttc39d, Ttr, Tuba4a, Ugp2, Ugt1a5, Ugt2b35, Unc93a, Uox, Upb1, Upk1b, Upk3b, Urad, Urah, Uroc1, Urod, Vnn1, Vsnl1, Vtn, Xpnpep2, Zfp36 (PMID 33484710)
- Acsbg2, Ado, Aldh1a7, Alkbh7, Ankrd16, Ankrd37, Anks1b, Asmtl, Atg16l2, Atp2b2, Atp5me, Atp5pb, Bphl, Btbd16, Capsl, Ca7, Ccdc126, Ccdc150, Cd99l2, Cenpk, Ch25h, Cln3, Coa4, Cox6b2, Cxcl2, Dcun1d2, Dcxr, Ddit3, Dnal1, Dok1, Dynlt2b, Ephx3, F3, Fam111a, Fgfr4, Fibin, Gabbr2, Gadd45b, Gadd45g, Gdf6, H2ac1, Hnf4a, Id4, Kcnh7, Kif28, Klhdc8a, Masp1, Mipep, Mir100, Mir101a, Mir10b, Mir125b2, Mir130a, Mir130b, Mir132, Mir135b, Mir136, Mir140, Mir142, Mir144, Mir145, Mir181b1, Mir181b2, Mir185, Mir193, Mir200b, Mir200c, Mir203, Mir21, Mir210, Mir212, Mir214, Mir215, Mir216a, Mir216b, Mir217, Mir222, Mir24-1, Mir24-2, Mir25, Mir27a, Mir291a, Mir293, Mir296, Mir3075, Mir322, Mir323, Mir325, Mir328, Mir330, Mir338, Mir339, Mir341, Mir351, Mir3585, Mir3594, Mir369, Mir370, Mir376a, Mir380, Mir382, Mir384, Mir423, Mir433, Mir450a1, Mir484, Mir488, Mir490, Mir493, Mir500, Mir501, Mir504, Mir505, Mir539, Mir541, Mir582, Mir592, Mir598, Mir615, Mir6324, Mir6329, Mir6331, Mir666, Mir667, Mir675, Mir877, Mir879, Mir881, Mir93, Mir99b, Mirlet7b, Mirlet7d, Morn1, Mrps25, Myo7b, Naa38, Nol3, Nubpl, Pde12, Pde1b, Ppcs, Prrx2, Prxl2b, Psg19, Psma6, Pygo2, Rnf113a1, Rpl35a, Rpl36, Rps12 (PMID 26720608)
- Rps19, Rps28, Rps3a, Scarna3, Slitrk5, Stxbp6, Tekt1, Tktl1, Tmem205, Tmem243, Tnks2, Tpmt, Tymp, Wnt3, Zfp13 (PMID 26720608)
- Mir3588, Mir363, Mir375, Mir434, Mir483, Mir487b, Mir495, Mir99a (PMID 27041227)
- Aldh1a3, Rara, Rarb, Rbp1, Rxra (PMID 17270546)
- Irx1, Irx2, Irx3, Irx5 (PMID 21238641)
- Cd47, Runx3, Thbs1 (PMID 36528876)
- Ctse, Igfbp1, Txn2 (PMID 27592368)
- Edn1, Ednra, Ednrb (PMID 10693666)
- Npr1, Npr2, Npr3 (PMID 10898224)
- Calca, Nos3 (PMID 15756563)
- Casr, Trpc6 (PMID 28983729)
- Col1a1, Eln (PMID 10359170)
- Cybb, Nox1 (PMID 26534761)
- Dll1, Hes1 (PMID 17618886)
- Efnb2, Ephb4 (PMID 30106123)
- Fgfr2, Fgfr3 (PMID 21994076)
- Icam1, Vcam1 (PMID 12759764)
- Igf1, Igf2 (PMID 10370016)
- Kit, Kitlg (PMID 26932254)
- Myh6, Myh7 (PMID 16952587)
- Pdgfa, Pdgfra (PMID 20920717)
- Ptgs1, Ptgs2 (PMID 12612200)
- Rac1, S1pr1 (PMID 26543024)
- Rhoa, Wnt11 (PMID 25783350)
- Slit2, Slit3 (PMID 19944214)
- Tgfb1, Tgfbr1 (PMID 21129541)
- Acvrl1 (PMID 26540443)
- Adm (PMID 16226985)
- Ccl2 (PMID 22595559)
- Gdnf (PMID 20152352)
- Gja1 (PMID 16292552)
- Htr2a (PMID 24888825)
- Igfbp4 (PMID 20938897)
- Il6 (PMID 18500730)
- Lcn2 (PMID 23114405)
- Nfatc2 (PMID 27522126)
- Nr2f2 (PMID 19231526)
- Pim1 (PMID 25812446)
- Sftpc (PMID 12904592)
- Tnf (PMID 10541330)
- Ttf1 (PMID 25487476)
- Wnt5a (PMID 20006014)

Nitrofen results in decreased expression of mRNA:
- Abca8a, Abcg4, Acan, Adamts14, Adamts15, Adarb1, Adgrl2, Afap1l2, Akap6, Angptl2, Apod, Arhgap42, Arpp21, Asb15, Asb2, Atp10a, Atp10b, Atp2a1, Atxn7l2, Bcar3, Bcl6, Bcorl1, Bend6, Bmp3, Brf1, Brsk1, Brwd1, C15h14orf93, C2h4orf46, Camk2g, Camk4, Capn15, Catsperg, Cbx2, Cbx6, Ccdc120, Ccdc39, Ccdc61, Ccl21, Ccn3, Ccn4, Cd27, Cd3e, Cd3g, Cd8a, Cd8b, Cdan1, Cdh13, Cdh19, Cdh24, Cep126, Cep41, Chl1, Chml, Clip3, Cmtm5, Cnnm2, Cnot3, Col15a1, Col4a5, Crtap, Csk, Cspg4, Ctnna3, Ctnnal1, Dagla, Dclk2, Dgka, Dgkg, Diaph3, Dlg4, Dot1l, Dusp14l1, Dusp8, Egfl8, Entpd2, Epc1, Erf, Fam135a, Fam193a, Fblim1, Fbln2, Fbrs, Fgf1, Fhip1b, Fhod3, Ficd, Flna, Fnbp1, Foxc2, Foxs1, Fra10ac1, Fry, Fryl, Fzd1, Gas2l3, Gfra3, Gli2, Gp1bb, Gpr161, Gpr174, Gpr21, Greb1l, Grem1, Gria1, Grk3, Hba-a3, Hbegf, Heyl, Hip1, Hoxa3, Hps4, Htr1b, Htra4, Ifih1, Igsf9b, Inf2, Irag1, Itga4, Itgb4, Jcad, Kalrn, Kank4, Kcne4, Kcnk6, Kcnmb1, Kcnt2, Kiaa1549, Kirrel1, Klf12, L1cam, Lama5, Lamb1, Ldlrad4, Lgi1, Lgi4, Lgr6, Lingo1, Lmcd1, Lpcat4, Lrrc23, Lrrc7, Ltbp2, Lurap1, Lzts2, Mafk, Mal, Map2, Map3k12, Mast4 (PMID 33484710)
- Mbp, Mcam, Mef2d, Meox1, Mllt11, Mpz, Mrgprf, Mtss2, Mutyh, Myh8, Myl11, Myo19, Myocd, Nars2, Nav2, Ncam1, Neb, Nek2, Ngfr, Nkain2, Notch3, Nr4a2, Nsg2, Nt5c1a, Ntrk3, Olfml2b, Olr59, Omg, Orc1, Padi2, Pappa2, Paqr3, Pask, Pcdh7, Pcp4, Pdlim5, Pdlim7, Pfn2, Pkd1, Pld1, Plekhg3, Plp1, Plxdc1, Plxna3, Pmepa1, Pole2, Prdm15, Prdm16, Prdm6, Prkcq, Prpf3, Prpf40b, Prr11, Prrc2a, Prrt2, Prss35, Ptch1, Ptgis, Ptpn1, Ptpn13, Ptprz1, Pygo1, Pygo2, Rabl6, Rag1, Ramp1, Ranbp3l, Rbm43, Rbpms2, Rcsd1, Retsat, Rgs4, Rilpl1, Rin3, Rnf168, Rptor, Rrad, RT1-N3, Runx1t1, Scg3, Scn7a, Scube3, Selenow, Serpine2, Sgcd, Sh2d1a, Sh3pxd2a, Skp2, Slc35f1, Slc38a4, Slc46a1, Slc7a11, Slitrk2, Slx1b, Smoc1, Smtn, Snap25, Sncg, Sorcs1, Sostdc1, Sparcl1, Speg, Sphkap, Srgap3, St8sia2, Stac, Stard13, Stard8, Stk38l, Stmn2, Stmn4, Sycp2, Syde2, Syne1, Synpo, Synpo2, Syt11, Syt17, Tcf19, Tcf7, Tcrb, Tgds, Tgfb2, Thy1, Tln1, Tmem121, Tnc, Tnnt3, Tnrc18, Tox2, Trabd2b, Tram2, Trim41, Trim68, Troap, Trpc6, Tspan32, Ttc7b, Ttyh1, Tulp4, Ugt8, Unc5b, Usp42, Vcl, Vgll3, Vps37c, Zfhx3, Zfp335, Zfp526, Zfp61 (PMID 33484710)
- Znfx1 (PMID 33484710)
- Abhd2, Actc1, Actg2, Adck2, Adcy5, Agpat1, Ahdc1, Akr1c14, Aldh1l2, Apol3l1, Arhgap20, Art4, B3gnt7, Baz2a, Casq2, Ccdc60, Cdt1, Chmp4c, Chrna4, Cisd3, Clic5, Cnn1, Ctxn1, Deup1, Dhrs3, Dmtn, Dscaml1, Dyrk3, Eif4e3, Entrep3, Mims2, Fasn, Fchsd1, Foxn3, Gcnt2, Get3, Gna14, Gnaz, Gpat3, Gpnmb, Gpr155, Grem2, Ikzf2, Inha, Inhba, Itpkb, Kcnd3, Klhl31, Lef1, Lrrc9, Lrrn1, Maml1, Mir671, Mustn1, Myh11, Myl2, Nbl1, Nol4, Nr5a2, Ntn4, Parm1, Pcdh12, Pcdh20, Pcdhb20, Pcdhgb7, Phex, Pik3c2b, Plcg2, Porcn, Prkaa2, Proser1, Ptprc, Pycard, R3hdm1, Rap1gap, Rnf26, Rnf44, Robo1, Scn8a, Serpinb6b, Sirpa, Slc29a3, Spire2, Srgap1, Stambp, Sult1c3, Tmod1, Tox3, Trak1, Ttc38, Wfs1, Wif1, Wnk2, Zbtb25, Zfp777, Zmiz2, Zyx (PMID 26720608)
- Agtrap, Aplnr, Aqp1, Aqp4, Cacna1d, Clcn7, Clic4, Egr1, Eno1, Epas1, FGFR1B, Fgfr2, Fgfr3, Foxq1, G6pc1, Hk1, Hyou1, Itga6, Kcnc3, Kcnj15, Kcnj8, Nos3, Pld3, Rara, Rtn4, S1pr2, Scn3b, Scnn1a, Scnn1g, Tgfb1i1, Tgfb3, Tgfbr2, Tgfbr3, Timp2, Timp3, Vegfa (PMID 20638522)
- Mir141, Mir18a, Mir193, Mir22, Mir28, Mir30a, Mir30c2, Mir33, Mir338, Mir3559, Mir362, Mir532, Mir551b, Mir96 (PMID 27041227)
- Bmp4, Gata6, Wnt2, Wnt7b (PMID 17270562)
- Spred1, Spred2, Spry2, Spry4 (PMID 23982388)
- Agt, Agtr1b, Ren (PMID 16292651)
- Aqp5, Icam1, Pdpn (PMID 17245593)
- Cat, Sod1, Sod2 (PMID 26534761)
- Fgf2, Pdgfa, Tgfb1 (PMID 10646786)
- Kcna2, Kcnb1, Kcnma1 (PMID 15088113)
- Tbx2, Tbx4, Tbx5 (PMID 27833996)
- Agtr1a, Agtr2 (PMID 15578192)
- Akt2, Pik3ca (PMID 20152353)
- Atp7a, Slc31a1 (PMID 25319798)
- Col1a1, Eln (PMID 11329586)
- Cyp26b1, Lrat (PMID 17203325)
- Egf, Igf1 (PMID 11409163)
- Eng, Tgfbr1 (PMID 27822781)
- Fgf10, Fgf7 (PMID 12861530)
- Flt1, Kdr (PMID 34502408)
- Fras1, Frem2 (PMID 26519041)
- Gata2, Lcn2 (PMID 27592368)
- Gata4, Mef2c (PMID 18280291)
- Igf1r, Igf2r (PMID 20620343)
- Igfbp3, Igfbp5 (PMID 19844724)
- Itga3, Itga8 (PMID 28701000)
- Ndst1, Slit3 (PMID 28363469)
- Prrx1, Tcf4 (PMID 27665494)
- Pth1r, Pthlh (PMID 19855984)
- Scgb1a1, Sftpc (PMID 10751355)
- Slc16a1, Slc16a4 (PMID 26996590)
- Thra, Thrb (PMID 11685700)
- Apln (PMID 24363088)
- Ascl1 (PMID 17618886)
- Bmpr2 (PMID 23780850)
- Cav1 (PMID 25078423)
- Cbl (PMID 23143077)
- Ccn2 (PMID 20939759)
- Crispld2 (PMID 21069352)
- Des (PMID 27651373)
- Disp1 (PMID 30382378)
- Efnb1 (PMID 30469162)
- Emilin1 (PMID 28701001)
- Ep300 (PMID 24488106)
- Epo (PMID 27880037)
- Fbn1 (PMID 27522124)
- Fgf18 (PMID 23979401)
- Fgf9 (PMID 23897418)
- Fgfrl1 (PMID 20938900)
- Foxa2 (PMID 31843527)
- Foxf1 (PMID 27663689)
- Frem1 (PMID 26382659)
- Fstl1 (PMID 28188034)
- Gdnf (PMID 20152352)
- Gja1 (PMID 22325386)
- Glp1r (PMID 23354098)
- Hgf (PMID 27480986)
- Insr (PMID 20438933)
- Kcna5 (PMID 27522126)
- Kcnq5 (PMID 28189443)
- Kif7 (PMID 25921351)
- Klf2 (PMID 21053160)
- Lox (PMID 25111273)
- Myod1 (PMID 21258934)
- Nkx2-1 (PMID 10370019)
- Nppa (PMID 11584395)
- Pax3 (PMID 15616818)
- Plin2 (PMID 26649853)
- Pparg (PMID 22595559)
- Rac1 (PMID 28683507)
- S1pr3 (PMID 26543024)
- Sftpa1 (PMID 11051153)
- Sftpb (PMID 10830305)
- Sftpd (PMID 11057544)
- Wt1 (PMID 21072664)

Nitrofen results in decreased expression of protein:
- Aldh1a3, Rara, Rbp1, Rxra (PMID 24972641)
- Bcl2, Mki67, Pcna, Scgb1a1 (PMID 31843527)
- Eng, Tgfbr1, Tgfbr2 (PMID 27822781)
- Itga3, Itga6, Itga8 (PMID 28701000)
- Kcna2, Kcnb1, Kcnma1 (PMID 15088113)
- Tbx2, Tbx4, Tbx5 (PMID 27833996)
- Apln, Aplnr (PMID 24363088)
- Aqp1, Kcnj8 (PMID 20638522)
- Aqp5, Icam1 (PMID 17245593)
- Atp7a, Slc31a1 (PMID 25319798)
- Clcn2, Clcn3 (PMID 19652985)
- Fras1, Frem2 (PMID 26519041)
- Igf1r, Igf2r (PMID 20620343)
- Igfbp3, Igfbp5 (PMID 19844724)
- Ndst1, Slit3 (PMID 28363469)
- Prrx1, Tcf4 (PMID 27665494)
- Pth1r, Pthlh (PMID 19855984)
- Rbp4, Ttr (PMID 22015466)
- S1pr2, S1pr3 (PMID 26543024)
- Sftpa1, Sftpb (PMID 11051153)
- Slc16a1, Slc16a3 (PMID 26996590)
- Bmpr2 (PMID 23780850)
- Cav1 (PMID 25078423)
- Cbl (PMID 23143077)
- Ccn2 (PMID 20939759)
- Crispld2 (PMID 21069352)
- Des (PMID 27651373)
- Disp1 (PMID 30382378)
- Efnb1 (PMID 30469162)
- Eln (PMID 15136996)
- Emilin1 (PMID 28701001)
- Ep300 (PMID 24488106)
- Epo (PMID 27880037)
- Fbn1 (PMID 27522124)
- Fgf18 (PMID 23979401)
- Fgf9 (PMID 23897418)
- Fgfrl1 (PMID 20938900)
- Foxa2 (PMID 16863852)
- Foxf1 (PMID 27663689)
- Frem1 (PMID 26382659)
- Fstl1 (PMID 28188034)
- Gata4 (PMID 23426975)
- Gata6 (PMID 29196881)
- Gdnf (PMID 20152352)
- Hgf (PMID 27480986)
- Igf2 (PMID 24352370)
- Insr (PMID 20438933)
- Kcna5 (PMID 27522126)
- Kcnq5 (PMID 28189443)
- Kif7 (PMID 25921351)
- Lox (PMID 25111273)
- Nkx2-1 (PMID 10830305)
- Nos3 (PMID 7576705)
- Nppa (PMID 11584395)
- Pik3ca (PMID 20152353)
- Plin2 (PMID 26649853)
- Pparg (PMID 22595559)
- Rac1 (PMID 28683507)
- Sftpc (PMID 11588001)
- Uchl1 (PMID 21952554)
- Vegfa (PMID 17993583)
- Wt1 (PMID 21072664)

Nitrofen results in increased expression of protein:
- Irx1, Irx2, Irx3, Irx5 (PMID 21238641)
- Cd47, Runx3, Thbs1 (PMID 36528876)
- Bco1, Bco2 (PMID 25344780)
- Casr, Trpc6 (PMID 28983729)
- Ednra, Ednrb (PMID 19851775)
- Efnb2, Ephb4 (PMID 30106123)
- Fgfr2, Fgfr3 (PMID 21994076)
- Htr2a, Slc6a4 (PMID 24888825)
- Icam1, Vcam1 (PMID 12759764)
- Igf1, Igf2 (PMID 10370016)
- Itga5, Itgav (PMID 15119844)
- Kit, Kitlg (PMID 26932254)
- Pdgfa, Pdgfra (PMID 20920717)
- Pdgfb, Pdgfrb (PMID 22447953)
- Ptgs1, Ptgs2 (PMID 12612200)
- Rac1, S1pr1 (PMID 26543024)
- Acvrl1 (PMID 26540443)
- Adm (PMID 16226985)
- Bax (PMID 31843527)
- Ccl2 (PMID 15110079)
- Edn1 (PMID 10693666)
- Gdnf (PMID 20152352)
- Igfbp4 (PMID 20938897)
- Il6 (PMID 18500730)
- Lcn2 (PMID 23114405)
- Lrat (PMID 24972641)
- Nfatc2 (PMID 27522126)
- Nkx2-1 (PMID 15764645)
- Nos3 (PMID 25078423)
- Nr2f2 (PMID 21879463)
- Pde2a (PMID 20196107)
- Pim1 (PMID 25812446)
- Rara (PMID 24352370)
- Rhoa (PMID 25783350)
- Sftpb (PMID 17245593)
- Tgfb1 (PMID 21129541)
- Tnf (PMID 10541330)
- Wnt5a (PMID 20006014)

Nitrofen results in decreased activity of protein:
- Ace (PMID 9498404)
- Aldh1a2 (PMID 12547725)

Nitrofen affects the expression of mRNA:
- Pdpn (PMID 15764645)
- Shh (PMID 12547712)

Nitrofen results in decreased expression of protein modified form:
- Sftpa1 (PMID 23354098)

Nitrofen results in increased expression of protein modified form:
- Stat3 (PMID 25812446)

Interactions in context:
- [nitrofen co-treated with Tretinoin] results in increased expression of AKT2 mRNA (PMID 20623292)
- Tretinoin promotes the reaction [nitrofen results in increased expression of ALDH1A3 mRNA] (PMID 26672737)
- FOXA2 protein inhibits the reaction [nitrofen results in increased expression of BAX protein] (PMID 31843527)
- MIR130A mRNA affects the reaction [nitrofen results in increased expression of BAX protein] (PMID 31843527)
- FOXA2 protein inhibits the reaction [nitrofen results in decreased expression of BCL2 protein] (PMID 31843527)
- Rosiglitazone inhibits the reaction [nitrofen results in increased expression of CCL2 protein] (PMID 30418988)
- Tretinoin inhibits the reaction [nitrofen results in decreased expression of CCN2 mRNA] (PMID 21258935)
- Tretinoin inhibits the reaction [nitrofen results in decreased expression of CCN2 protein] (PMID 21258935)
- Tretinoin inhibits the reaction [nitrofen results in decreased expression of CRISPLD2 mRNA] (PMID 21069352)
- Tretinoin inhibits the reaction [nitrofen results in decreased expression of CRISPLD2 protein] (PMID 21069352)
- Dexamethasone promotes the reaction [nitrofen results in increased expression of EDNRB mRNA] (PMID 10693666)
- Vitamin D affects the reaction [nitrofen results in increased expression of FETUB mRNA] (PMID 33484710)
- Dexamethasone inhibits the reaction [nitrofen results in decreased expression of FGF2 mRNA] (PMID 10646786)
- Hydrogen inhibits the reaction [nitrofen results in decreased expression of FLT1 mRNA] (PMID 34502408)
- Ascorbic Acid inhibits the reaction [nitrofen results in decreased expression of FOXA2 protein] (PMID 16863852)
- FOXA2 protein inhibits the reaction [nitrofen results in decreased expression of SCGB1A1 protein] (PMID 31843527)
- FOXA2 protein inhibits the reaction [nitrofen results in decreased expression of SFTPC protein] (PMID 31843527)
- Vitamin A inhibits the reaction [nitrofen results in decreased expression of FOXA2 protein] (PMID 16863852)
- Vitamin E inhibits the reaction [nitrofen results in decreased expression of FOXA2 protein] (PMID 16863852)
